Organism: Arabidopsis thaliana
Assembly: Heterotetramer

Components:
1. jasmonates (CHEBI:24937), 1 copy
2. zinc(2+) (CHEBI:29105), 3 copies
3. COI1 (Coronatine-insensitive protein 1, UniProt O04197), 1 copy
4. RBX1A (RING-box protein 1a, UniProt Q940X7), 1 copy
5. CUL1 (Cullin-1, UniProt Q94AH6), 1 copy
6. ASK3 (SKP1-like protein 3, UniProt Q9SL93), 1 copy

EC: 2.3.2.27
Evidence: biological system reconstruction evidence based on inference from background scientific knowledge used in manual assertion (ECO:0005547)
References: PMID 20927106, PMID 21554755

Complex: SCF(COI1) ubiquitin ligase complex, variant CUL1-RBX1A-ASK3
Complex Portal accession: CPX-1430
Also called: CRL1 complex; Cullin-RING Ligase 1 complex; Cullin-RING ubiquitin Ligase 1 complex; Cullin-Really Interesting New Gene E3 Ligase 1; Cullin-RING E3 ubiquitin ligase 1; SCF-COI1 ubiquitin-ligase complex

SCF(COI1) is a member of the SCF (Skp1-Cullin-F-box) E3 ubiquitin ligase family, which catalyse the last step of ubiquitination cascade, promoting transfer of ubiquitin from an E2 enzyme to form a covalent bond with a substrate lysine. It perceives jasmonate signal and degrades Jasmonate ZIM Domain (JAZ) proteins, which repress the transcription factor MYC2 (Q39204) that binds to cis-acting elements of jasmonate response genes.

Properties: CUL1 is rigid and elongated and functions as a scaffold in the complex. ASK3 binds to the N-terminal Cullin repeat region 1 of CUL1 (CR1) and acts as an adapter recruiting the F-box protein COI1 which binds jasmonate and the substrate JAZ proteins. RBX1A binds to the C-terminal cullin-homology domain of CUL1 (CH) and recruits the E2 enzyme. N-terminal tri-helical F-box motif of COI1 binds to ASK3 via its C-terminal horseshoe-shaped solenoid domain formed by 18 tandem leucine-rich repeats (LRR). The top surface of the COI1 LRR domain has three long intra-repeat loops (loop-2, loop-12 and loop-14) that are involved in hormone and polypeptide substrate binding. The short Glu200-Val220 sequence of JAZ family protein TIFY10A (Q9LMA8) functions as the JAZ1 degron. Inositol pentakisphosphate functions as a cofactor of COI1 and potentiates jasmonate perception by the complex.

Gene Ontology: jasmonic acid mediated signaling pathway (GO:0009867); response to jasmonic acid (GO:0009753); SCF ubiquitin ligase complex (GO:0019005)